# Sodium-driven chloride bicarbonate exchanger (gene SLC4A10, UniProt Q32LP4, BMDBP02265)

Organism: Bos taurus
Type: enzyme
General function: Involved in inorganic anion exchanger activity
Specific function: Electrogenic sodium/bicarbonate cotransporter in exchange for intracellular chloride. Plays an important role in regulating intracellular pH (By similarity).

## Associated metabolites
Sodium